# hsa-mir23a3p
Type: microRNA
Organism: Homo sapiens
Identifier: URS00005540D2_9606

Targets:
hsa-mir23a3p (microRNA) represses the expression of XIAP by post transcriptional regulation. PMID 29113338